Organism: Mus musculus
Source: PhosphoSitePlus regulatory sites

Modified sites with a known effect (2):
- Y141 phosphorylation: SINDEDIyKGLPDLI | process: cell cycle regulation; cell motility, altered | PMID 18515860
- Y173 phosphorylation: EDEGGEVyEDLMKAE | function: activity, induced | PMID 35650206

Protein: Vav3 (vav guanine nucleotide exchange factor 3)
Protein type: Actin-binding; Adaptor/scaffold; GEF; GEF, Rac/Rho; Motility/polarity/chemotaxis; Nuclear receptor co-regulator
UniProt: Q9R0C8
